Organisms with evidence: Humulus lupulus
Source: PlantCyc 17.0

Reaction steps:
1. 4-coumarate + coenzyme A + ATP => (E)-4-coumaroyl-CoA + AMP + pyrophosphate (EC 6.2.1.12)
   enzyme: 4-coumarate coenzyme A ligase [Lithospermum erythrorhizon], encoded by LE4CL-1; activated by Mg2+ (allosteric); evidence: PMID 8564301, 12232327. Note: 4-coumarate coenzyme A ligase (4CL) is the first enzyme involved in the conversion of 4-coumarate to 4-hydroxybenzoate, an important intermediate in the biosynthesis of quinones, general phenylpropanoid biosynthesis, and lignin biosynthesis. Two near full-length cDNAs (LE4CL-1, LE4CL-2), which encode 4-coumarate coenzyme A ligase (4CL), were cloned from a library of Lithospermum erythrorhizon. Genomic southern blot experiments suggested that there are probably three copies of LE4CL-1, whose transcription level was higher than that of LE4CL-2, in the Lithospermum erythrorhizon genome. The enzyme activity was demonstrated in cell free extracts, and was dependent on ATP, Mg2+, and coenzyme A.
   enzyme: 4-coumarate coenzyme A ligase [Arabidopsis thaliana], encoded by 4CL5 (AT3G21230)
   enzyme: 4-Coumarate:coenzyme A ligase [Sorghum bicolor], encoded by Sb04g005210.1; evidence: PMID 22313236. Note: 4-coumarate:CoA ligase (4CL) catalyzes the formation of 4-coumaroyl CoA, a precursor of monolignols. Phylogenetic analysis of the sorghum genome revealed 24 4CL(-like) proteins, five of which cluster with bona fide 4CLs from other species. Using a map-based cloning approach and analysis of two independent mutant alleles, the sorghum brown midrib2 (bmr2) locus was shown to encode 4CL. In vitro enzyme assays indicated that its preferred substrate is 4-coumarate. Missense mutations in the two bmr2 alleles result in loss of 4CL activity, probably as a result of improper folding as indicated by molecular modeling. Bmr2 is the most highly expressed 4CL in sorghum stems, leaves and roots, both at the seedling stage and in pre-flowering plants, but the products of several paralogs also display 4CL activity and compensate for some of the lost activity. The contribution of the paralogs varies between developmental stages and tissues. Gene expression assays indicated that Bmr2 is under auto-regulatory control, as reduced 4CL activity results in over-expression of the defective gene. Several 4CL paralogs are also up-regulated in response to the mutation.
   enzyme: 4-coumarate--CoA ligase [Oryza sativa], encoded by LOC_Os02g08100.1 (LOC_Os02g08100); evidence: PMID 21807887. Note: 4-Coumarate:coenzyme A ligase (4CL; EC 6.2.1.12) is a key enzyme in the phenylpropanoid metabolic pathways for monolignol and flavonoid biosynthesis. Its function is not completely understood in monocotyledons, which display a different monolignol composition and phenylpropanoid profile. In this study, five members of the 4CL gene family in the rice (Oryza sativa) genome were cloned and analyzed. Suppression of the expression of one of them, Os4CL3, resulted in significant lignin reduction, shorter plant growth, and other morphological changes. The 4CL-suppressed transgenics also displayed decreased panicle fertility, which may be attributed to abnormal anther development as a result of disrupted lignin synthesis. This study demonstrates that the rice 4CLs exhibit different in vitro catalytic properties from those in dicots and that 4CL-mediated metabolism in vivo may play important roles in regulating a broad range of biological events over the course of rice growth and development.
   enzyme: 4-coumarate--CoA ligase [Petroselinum crispum], encoded by 4CL2; evidence: PMID 921295, 3169018, 23644174. Note: There are two 4-coumarate:CoA ligase (4CL) isoenzymes in parsley (Petroselinum crispum, enoded by the 4CL1 and 4CL2 genes. The enzymes are specific for cinnamate and its ring-substituted derivatives. Similar activity has been observed with 4-coumarate and ferulate. The enzymes activity increases greatly upon irradiation of the cells. Near full-length cDNAs corresponding to the two genes have been sequenced and their primary structures were deduced. In order to purify the enzymes, RNA isolated from elicitor-treated cells was translated in vitro, and the products were immunoprecipitated with 4CL-specific antiserum and separated by two-dimensional polyacrylamide-gel electrophoresis. The two isoenzymes, which are nearly identical in their primary structures, are indistinguishable with regard to substrate specificity. The 4CL2 gene has been cloned and expressed in Escherichia coli for multiple projects aimed at the recombinant production of flavonoids [PMID 17468269, 23644174].
   enzyme: 4-coumarate:coenzyme A ligase [Pinus massoniana], encoded by 4CL1. Note: The coumarate:coenzyme A ligase 1 gene, isolated from Pinus massoniana Lamb (Pm4CL1), was functionally characterized using transgenic tobacco (Nicotiana tabacum L.) as a model plant. Results revealed that 4CL1 enzyme activity and lignin content in most antisense Pm4CL1 transgenic tobacco lines were decreased as compared to wild-type. In contrast, in the sense Pm4CL1 transgenic tobacco lines, average 4CL1 enzyme activity and lignin content were increased. These results support the participation of Pm4CL1 in lignin biosynthesis in P. massoniana.
   enzyme: 4-coumarate-CoA ligase [Arabidopsis thaliana], encoded by 4CL1 (AT1G51680), 4CL2 (AT3G21240), 4CL3 (AT1G65060); evidence: PMID 10417722. Note: 4-coumarate coenzyme A ligase is encoded by a gene family of three members, 4CL1, 4CL2 and 4CL3. The 4CL1, 4CL2 and 4CL3 proteins were expressed in E. coli where they were shown to have different substrate specificities. 4CL1 has higher substrate specificity for 4-coumarate and caffeate than ferulate. 4CL2 has higher specificity for caffeate than coumarate, and ferulate is not a substrate of 4CL2. 4CL3 has higher specificity for 4-coumarate than caffeate and ferulate. All three proteins are also able to convert cinnamate, albeit with low efficiency, and none would convert sinapate.
   enzyme: 4-coumarate coenzyme A ligase [Arabidopsis thaliana], encoded by 4CL1 (AT1G51680); evidence: PMID 10417722. Note: 4-coumarate coenzyme A ligase is encoded by a gene family of three members, 4CL1, 4CL2 and 4CL3. The 4CL1, 4CL2 and 4CL3 proteins were expressed in E. coli where they were shown to have different substrate specificities. 4CL1 has higher substrate specificity for 4-coumarate and caffeate than ferulate. 4CL2 has higher specificity for caffeate than coumarate, and ferulate is not a substrate of 4CL2. 4CL3 has higher specificity for 4-coumarate than caffeate and ferulate. All three proteins are also able to convert cinnamate, albeit with low efficiency, and none would convert sinapate.
   enzyme: 4-Coumarate:coenzyme A ligase [Panicum virgatum], encoded by Pavirv00037939m; evidence: PMID 21790609. Note: 4-Coumarate:coenzyme A ligase (4CL) is one of the key enzymes involved in the monolignol biosynthethic pathway. Two homologous 4CL genes, Pv4CL1 and Pv4CL2, were identified in switchgrass (Panicum virgatum) through phylogenetic analysis. Gene expression patterns and enzymatic activity assays suggested that Pv4CL1 is involved in monolignol biosynthesis. Stable transgenic plants were obtained with Pv4CL1 down-regulated. RNA interference of Pv4CL1 reduced extractable 4CL activity by 80%, leading to a reduction in lignin content with decreased guaiacyl unit composition. Altered lignification patterns in the stems of RNAi transgenic plants were observed with phloroglucinol-HCl staining. The transgenic plants also had uncompromised biomass yields. The results supports that Pv4CL1, but not Pv4CL2, is the key 4CL isozyme involved in lignin biosynthesis.
   enzyme: 4-coumarate coenzyme A ligase [Lithospermum erythrorhizon], gene not recorded
   enzyme: 4-coumarate:CoA ligase [Hypericum calycinum], encoded by CNL; activated by K+, Mg2+; located in peroxisome; evidence: PMID 22992510. Note: CNL has cinnamate:CoA ligase activity based on in vitro assays. Though CNL can act on a number of substrates, the level of activity is substantially reduced when compounds other than trans-cinnamate are used in the assay. For example, CoA ligase activity is drops by almost 80% when 4-coumarate is used as the substrate. Transcripts of CNL are up-regulated following treatment with a yeast elicitor and prior to production of the hyperxanthone E phytoalexin suggesting that this enzyme helps to shunt trans-cinnamate towards benzenoid compound biosynthesis, such as hyperxanthone E biosynthesis, and away from phenylpropanoid biosynthesis. The activity of this enzyme depends on Mg2+ and K+. Optimal concentrations for these cations are 2.5 and 100 mM, respectively.
   enzyme: 4-coumarate:CoA ligase [Petunia x hybrida], encoded by CNL; located in peroxisome; evidence: PMID 22649270, 22771854. Note: CNL (CiNnamate:CoA Ligase),also known as AAE (Acyl Activating Enzyme), is believed to perform the first committed step in a benzenoid biosynthetic route in Petunia x hybrida [PMID 22771854, 22649270]. Recombinant His-tagged CNL affinity-purified from E.coli showed activity with 4-coumarate, trans-caffeate, and trans-cinnamate in vitro. But, it had the highest affinity for and highest catalytic activity with trans-cinnamate suggesting that this is the preferred endogenous substrate for this enzyme. CNL/AAE did not show any activity with ferulic acid, benzoic acid, or short, medium, or long-chain fatty acids. Its cinnamate:CoA ligase activity was further supported through experiments performed using a chemically refolded recombinant preparation of CNL derived from a cDNA that gives rise to a shorter protein. Several additional types of evidence support the identity of CNL/AAE as a trans-cinnamate:CoA ligase. First, changes in AAE transcripts levels seem to match those observed for other enzymes participating in the floral volatile benzenoid/phenylpropanoid biosynthetic pathway and CNL/AAE transcripts are similarly expressed at a notably higher level in petal limb tissue. Second, RNAi-based analyses reveal that knocking down CNL/AAE transcript levels compromise the ability of the plants to produce benzenoid compounds downstream of benzoyl-CoA such as phenylethylbenzoate and benzylbenzoate. Finally, CNL/AAE localizes to the peroxisome consistent with the localization of another enzyme in this pathway [PMID 22649270, 22771854, 19659733].
2. 3 H+ + (E)-4-coumaroyl-CoA + 3 malonyl-CoA => naringenin chalcone + 3 CO2 + 4 coenzyme A (EC 2.3.1.74)
   enzyme: chalcone synthase [Equisetum arvense], gene not recorded. Note: Enzyme extract from infertile E.arvense shoots was gel filtered and the peak fraction was labelled radioactively for flavonoid products. Followed by analysis on TLC plates and autoradiography. One fraction catalyzed the time-dependent formation of nargenin indicating the presence of chalcone synthase. Further biochemical characterization was carried out to determine substrate specificity as well as inhibitor studies [PMID 21353683].
   enzyme: chalcone synthase [Cannabis sativa], encoded by PKS; evidence: PMID 15120113. Note: This gene was initially thought to encode a protein with olivetolic acid synthase activity. However, when the gene was heterologously expressed in E. coli, the purified enzyme was unable to catalyze the formation of either olivetolate or olivetol. The enzyme was shown, however, to allow for the condensation of coumaroyl-CoA with malonyl-CoA to form 2',4,4',6'-tetrahydroxychalcone.
   enzyme: naringenin-chalcone synthase [Petunia x hybrida], encoded by CHS-A; evidence: PMID 8562849, 2806915, 3016642, 1344889, 16668613. Note: Chalcone Synthase (CHS) is a key enzyme in the biosynthesis of all classes of flavonoids. Despite the fact that Petunia x hybrida contains several genes that resemble CHS, hybridization experiments and sequence analysis have suggested that only one transcriptionally active CHS gene is present in petals. The gene, named CHS-A, has been cloned and studied [PMID 2806915, 2103446], and has been expressed in E. coli with a high efficiency. A 67 bp promoter region directs flower-specific expression, which was shown to depend on sugar [PMID 16668565, 12223616] and gibberellin A3. Variation of the expression of CHS results in changes in the color of flowers. The introduction of CHS-A transgenes, which results in degradation of mRNA and loss of activity, has been used to generate various colors in Petunia plants [PMID 10929102, 16143597, 18763108, 22288551]. The CHS-A gene of Petunia has been used in various engineered pathways for the production of flavonoids [PMID 17468269, 21320631]. For mRNA extraction flower petals of Petunia × hybrida were used
   enzyme: naringenin chalcone synthase [Arabidopsis thaliana], encoded by AT5G13930
   enzyme: aromatic polyketide synthase [Rubus idaeus], encoded by PKS1; evidence: PMID 11437245. Note: A cDNA clone was isolated from cell cultures of rasberry. The cDNA encodes a protein sequence that shares identity with chalcone synthase. The gene named RiPKS1 was recombinantly expressed in E.coli and functionally characterized. The enzyme produced P-coumoryltriactate acid lactone as the main product and chalcone as the minor one.
   enzyme: aromatic polyketide synthase [Rubus idaeus], encoded by PKS3; evidence: PMID 11437245. Note: A cDNA clone was isolated from cell cultures of rasberry. The cDNA encodes a protein sequence that shares identity with chalcone synthase. The gene named RiPKS3 was recombinantly expressed in E.coli and functionally characterized. The enzyme produced chalcone as the main product and P-coumoryltriactate acid lactone.
   enzyme: chalcone synthase [Humulus lupulus], encoded by CHS; evidence: PMID 15170123. Note: The Humulus lupulus gene CHS_H1 was isolated from the cone of hop plants. The gene was heterologously expressed in E. coli. In the presence of p-coumaryl-CoA, the enzyme produced 4-coumaroyltriacetate lactone, bis-noryangonin and (2S)-naringenin (which is reported to be produced both spontaneously or via enzymatic conversion [PMID 15170123]). When isovaleryl-CoA is used as start substrate instead of p-coumaryl-CoA, CHS_H1 was shown to produce not only phlorisovalerophenone but also 6-isobutyl-4-hydroxy-2-pyrone, and 6-(4-methyl-2-oxopentyl)-4-hydroxy-2-pyrone. It is important to note however that, although substantial amounts of 6-isobutyl-4-hydroxy-2-pyrone have been detected in the in vitro experiments, this existence of this compound in the hop cone or beer has not been reported, thereby raising the question as to whether it might be an experimental artifact.
3. naringenin chalcone + prenyl pyrophosphate => H+ + desmethylxanthohumol + pyrophosphate (EC 2.5.1.136)
   enzyme: naringenin chalcone dimethylallyltransferase [Humulus lupulus], encoded by PT1L. Note: Using protein extracts from Humulus lupulus flowers and cones, the sequential prenylation of phlorisobutanophenone was demonstrated. This compound is first prenylation to form 4-prenylphlorisobutyrophenone which is further prenylated to produce deoxycohumulone. To this day, it remains uncertain whether the two sequential prenylation reactions are catalyzed by a single or two different prenyltransferases. Interestingly, compared to other prenyltransferases, hop prenyltransferases are soluble rather than microsomal. Using protein extracts from Humulus lupulus flowers and cones, the sequential prenylation of phlorisovalerophenone was demonstrated. This compound is first prenylation to form 4-prenylphlorisovalerophenone which is further prenylated to produce deoxyhumulone. To this day, it remains uncertain whether the two sequential prenylation reactions are catalyzed by a single or two different prenyltransferases. Interestingly, compared to other prenyltransferases, hop prenyltransferases are soluble rather than microsomal.
4. S-adenosyl-L-methionine + desmethylxanthohumol => S-adenosyl-L-homocysteine + xanthohumol + H+ (EC 2.1.1.338)
   no enzyme is linked to this step in the database

Genes (16): LE4CL-1, 4CL5, Sb04g005210, LOC_Os02g08100.1, 4CL2, 4CL1, Pavirv00037939m, 4CL3, CNL, PKS, CHS-A, AT5G13930, PKS1, PKS3, CHS, PT1L

This is the pathway xanthohumol biosynthesis

Identifier: PWY-5135
Pathway class: Prenylflavonoid Biosynthesis
Expected taxonomic range: Cannabaceae
References: PMID 16076101, 15170123

Summary:
General Information: Xanthohumol is the principal prenylflavonoid found in the cones (female inflorescences) of Humulus lupulus, an important crop known as hop, widely used in the brewing of beer. A simple prenylated chalcone, xanthohumol, along with other prenylated chalcones have attracted attention as cancer chemopreventive agents, while CPD-7133, an isomerization product of desmethylxanthohumol also found in beer, has been reported as the most potent phytoestrogen to date (for review, see [PMID 16076101]). For an extensive review of xanthohumol and other prenylflavonoids, see. The sequence of reaction leading to the formation of xanthohumol from naringenin chalcone is unclear. However, the detection of desmethylxanthohumol in hops suggests that naringenin chalcone is first prenylated for form desmethylxanthohumol which would subsequently be methylated at the 6'-hydroxyl group to form xanthohumol as shown in this pathway. The question remains open. Enzymes of this pathway: To date the only enzyme that has been reported in this pathway is the phlorisovalerophenone synthase / chalcone synthase CHS_H1. This enzyme catalyzes the successive condensation of three malonyl-CoA molecules onto p-coumaroyl-CoA to form naringenin chalcone. It would appear that, in vitro at least, a certain amount of intermediates are also released as p-coumaroyltriacetic acid lactone and bis-noryangonin were detected [PMID 15170123]. The enzyme was also able to use isovaleryl-CoA as substrate, showing its possible involvement in humulone biosynthesis.
